# DNA mismatch repair MutSbeta complex
Organism: Homo sapiens
Complex Portal accession: CPX-77
Also called: DNA lesion recognition complex MutSbeta; MutS heterodimer
Assembly: Heterodimer

Mismatch repair complex, involved in the recognition and repair of base-base and small insertion/deletion mismatches that appear as a consequence of DNA polymerase errors during DNA synthesis. MutSbeta recognises insertions or deletions loops 1-15 nucleotides as well as DNA with a 3prime single-stranded overhang. Also required for the mutagenic expansion of trinucleotide repeats.

Properties: The N-terminal domains of both subunits bind DNA. Binding to normal DNA induces conformational changes in the DNA-binding domains and ATP hydrolysis, put the protein-DNA association is not stable. Binding to a mismatched DNA which can bend, leads to stable association of MSH3 with DNA and and inhibition of its ATP activity. When MSH3 is bound to mismatched DNA and MSH2 to ATP, the complex can recruit MutLalpha and initiate the repair process.

Gene Ontology: MutSbeta complex (GO:0032302); ATP binding (GO:0005524); mismatched DNA binding (GO:0030983); DNA-dependent ATPase activity (GO:0008094); magnesium ion binding (GO:0000287); mismatch repair (GO:0006298)

Components:
1. MSH3 (DNA mismatch repair protein Msh3, UniProt P20585), 1 copy
2. MSH2 (DNA mismatch repair protein Msh2, UniProt P43246), 1 copy

Disease: Lynch syndrome - hereditary nonpolypsis colorectal cancer; Myotonic dystrophy - due to role in mutagenic expansion of trinucleotide repeats; Fragile X syndrome - due to role in mutagenic expansion of trinucleotide repeats; Huntingtons disease - due to role in mutagenic expansion of trinucleotide repeats
Reactome: R-HSA-5358517
PDB structures: 8om5, 8omo, 8omq, 3thy
Evidence: physical interaction evidence used in manual assertion (ECO:0000353); intact:EBI-1164225